Pathway: 3-chlorocatechol degradation
Organism: Rhodococcus opacus (Nocardia opaca)

Class: Aromatic compound metabolism

Member: Putative maleylacetate reductase 2, UniProt P56870, EC 1.3.1.32
  3-oxoadipate + NAD(+) = maleylacetate + NADH + H(+) [RHEA:16981]
  3-oxoadipate + NADP(+) = maleylacetate + NADPH + H(+) [RHEA:16985]
Member: 4-chlorocatechol 1,2-dioxygenase, gene clcA, UniProt O67987, EC 1.13.11.-
  4-chlorocatechol + O2 = 3-chloro-cis,cis-muconate + 2 H(+) [RHEA:48576] PMID:7813460
  3,5-dichlorocatechol + O2 = (2E,4E)-2,4-dichloromuconate + 2 H(+) [RHEA:48572] PMID:7813460
  benzene-1,2,4-triol + O2 = 3-hydroxy-cis,cis-muconate + 2 H(+) [RHEA:19441] PMID:23261399
  1,2,3-trihydroxybenzene + O2 = (2Z,4E)-2-hydroxyhexa-2,4-dienedioate + 2 H(+) [RHEA:19673] PMID:23261399
  catechol + O2 = cis,cis-muconate + 2 H(+) [RHEA:23852] PMID:7813460
  3-chlorocatechol + O2 = (2E,4Z)-2-chloromuconate + 2 H(+) [RHEA:48568] PMID:7813460
  3-methylcatechol + O2 = 2-hydroxy-6-oxo-2,4-heptadienoate + H(+) [RHEA:48996] PMID:7813460
  3,6-dichlorocatechol + O2 = (2E,4E)-2,5-dichloromuconate + H(+) [RHEA:35055] PMID:7813460
  Cofactors: Fe(3+), Mn(3+)
  Regulation: Competitively inhibited by protocatechuate (3,4-dihydroxybenzoate), 3,4,5-trichlorocatechol and 3,4,5,6-tetrachlorocatechol.
  Evidence for the pathway: curator inference (PMID:15060064)
Member: Carboxymethylenebutenolidase, gene clcD, UniProt O67988, EC 3.1.1.45
  2-(5-oxo-2,5-dihydrofuran-2-ylidene)acetate + H2O = 4-oxohex-2-enedioate + H(+) [RHEA:12372]
  Function: Ring cleavage of cyclic ester dienelactone to produce maleylacetate.
Member: Maleylacetate reductase 1, gene macA, UniProt O84992, EC 1.3.1.32
  3-oxoadipate + NAD(+) = maleylacetate + NADH + H(+) [RHEA:16981]
  3-oxoadipate + NADP(+) = maleylacetate + NADPH + H(+) [RHEA:16985]
